proline to cytochrome bo oxidase electron transfer

Organisms with evidence: Escherichia coli str. K-12 substr. MG1655, Escherichia coli K-12
Source: MetaCyc

Reaction steps:
1. a ubiquinone [out] + L-proline => an ubiquinol [out] + H+ + (S)-1-pyrroline-5-carboxylate (EC 1.5.5.2; RXN0-7008)
   enzyme: proline dehydrogenase [Escherichia coli], encoded by putA (b1014); cofactors: FAD; inhibited by L-tetrahydro-2-furoic acid (competitive), (S)-lactate (competitive), azetidine-2-carboxylate (competitive), (R)-lactate (competitive), pyruvate (competitive), amobarbital, N-propargylglycine; located in inner membrane (sensu Gram-negative Bacteria), cytosol
2. oxygen + 5 H+ + 2 ubiquinol => 2 H2O + 2 ubiquinone + 5 H+ [out] (EC 7.1.1.3; RXN0-5268)
   enzyme: ubiquinol oxidase (H+-transporting) [Escherichia coli], encoded by cyoD (b0429) + cyoA (b0432) + cyoB (b0431) + cyoC (b0430); cofactors: heme o, Cu2+, protoheme; activated by a phospholipid; inhibited by nitric oxide, 2-n-heptyl-4-hydroxyquinoline-N-oxide, N,N-Dimethylformamide (noncompetitive), Co2+, N,N-dimethylacetamide (noncompetitive), Cd2+, piericidin A, Zn2+, azide, formamide (noncompetitive), hydroxylamine, potassium cyanide, hydrogen sulfide

Genes (5): putA, cyoD, cyoA, cyoB, cyoC

Identifier: PWY0-1544
Pathway class: Aerobic Respiration; Electron Transfer Chains
Expected taxonomic range: Archaea; Bacteria
